Automatic matches of the figure's words to Homo sapiens gene names (unchecked): CCND1, FGFR3, MAF, CCND2, CCND3

Caption: Multiple myeloma dysregulation of the RB pathway. Primary events (HRD, t(11;14), t(4;14), t(14;16), t(14; 20), and t(6;14) lead to the dysregulation of a D cyclin. Cyclin D1, cyclin D2, and cyclin D3 interact with CDK4 and CDK6 to phosphorylate RB, allowing the E2F family transcription factors to activate the G1-to-S phase transition in the cell cycle.
Paper: Review of Multiple Myeloma Genetics including Effects on Prognosis, Response to Treatment, and Diagnostic Workup. Julia Erin Wiedmeier-Nutor, et al. Life (Basel). 2022 Jun;12(6):812. PMC9225019, F1
Pathway figure: Review of Multiple Myeloma Genetics including Effects on Prognosis, Response to Treatment, and Diagnostic Workup
